MNXR129718: dichloromethane dehalogenase

Reaction: formaldehyde + 2 hypoxanthine = Dihalomethane + H2O
Not balanced or not checked.
Compounds:
- formaldehyde (MNXM1364673; chebi:16842), CH2O, charge 0, SMILES [H]C([H])=O
- hypoxanthine (MNXM732487; chebi:17368), C5H4N4O, charge 0, SMILES O=C1NC=NC2=C1NC=N2
- Dihalomethane (MNXM167642; sabiorkM:25350)
- H2O (WATER; mnx:WATER), H2O, charge 0, SMILES [H]O[H]
EC numbers: 4.5.1.3 (dichloromethane dehalogenase)

The same reaction in each source database:
- SABIO-RK 10439: H2O + Dihalomethane = Formaldehyde + 2 HX
